Equation: (6R)-5,10-methenyltetrahydrofolate + H2O = (6R)-10-formyltetrahydrofolate + H(+)
Left side:
- (6R)-5,10-methenyltetrahydrofolate: CHEBI:57455; formula C20H20N7O6, charge -1; SMILES Nc1nc2c(c(=O)[nH]1)[N+]1=CN(c3ccc(C(=O)N[C@@H](CCC(=O)[O-])C(=O)[O-])cc3)C[C@H]1CN2
- H2O [water]: CHEBI:15377; formula H2O, charge 0; SMILES O
Right side:
- (6R)-10-formyltetrahydrofolate [(6R)-10-formyltetrahydrofolate(2−)]: CHEBI:195366; formula C20H21N7O7, charge -2; SMILES Nc1nc2c(c(=O)[nH]1)N[C@@H](CN(C=O)c1ccc(C(=O)N[C@@H](CCC(=O)[O-])C(=O)[O-])cc1)CN2
- H(+) [hydron]: CHEBI:15378; formula H, charge 1; SMILES [H+]
Reaction SMILES (left to right): [H][C@]12CNC3=C(C(=O)NC(N)=N3)/[N+]1=C/N(C1=CC=C(C(=O)N[C@@H](CCC(=O)[O-])C(=O)[O-])C=C1)C2.[H]O[H]>>[H]C(=O)N(C[C@H]1CNC2=C(N1)C(=O)NC(N)=N2)C1=CC=C(C(=O)N[C@@H](CCC(=O)[O-])C(=O)[O-])C=C1.[H+]
Status: approved, chemically balanced.

- Polynucleobacter necessarius subsp. necessarius (strain STIR1): folD (B1XUA6; by sequence model)
- Pongo abelii (Sumatran orangutan) (Pongo pygmaeus abelii): MTHFD1 (Q5R8P0; by similarity)
- Porphyromonas gingivalis (strain ATCC BAA-308 / W83): folD (Q7MVE9; by sequence model)
- Prochlorococcus marinus (strain AS9601): folD (A2BRP7; by sequence model)
- Prochlorococcus marinus (strain MIT 9211): folD (A9BB39; by sequence model)
- Prochlorococcus marinus (strain MIT 9215): folD (A8G5D8; by sequence model)
- Prochlorococcus marinus (strain MIT 9301): folD (A3PDH3; by sequence model)
- Prochlorococcus marinus (strain MIT 9303): folD (A2C873; by sequence model)
- Prochlorococcus marinus (strain MIT 9312): folD (Q31AF6; by sequence model)
- Prochlorococcus marinus (strain MIT 9313): folD (Q7TUV8; by sequence model)
- Prochlorococcus marinus (strain MIT 9515): folD (A2BX55; by sequence model)
- Prochlorococcus marinus (strain NATL1A): folD (A2C3L3; by sequence model)
- Prochlorococcus marinus (strain NATL2A): folD (Q46K05; by sequence model)
- Prochlorococcus marinus (strain SARG / CCMP1375 / SS120): folD (Q7TVA3; by sequence model)
- Prochlorococcus marinus subsp. pastoris (strain CCMP1986 / NIES-2087 / MED4): folD (Q7TU81; by sequence model)
- Prosthecochloris aestuarii (strain DSM 271 / SK 413): folD (B4S820; by sequence model)
- Proteus mirabilis (strain HI4320): folD (B4F1G5; by sequence model)
- Protochlamydia amoebophila (strain UWE25): folD (Q6MAH4; by sequence model)
- Pseudoalteromonas atlantica (strain T6c / ATCC BAA-1087): folD (Q15R43; by sequence model)
- Pseudoalteromonas translucida (strain TAC 125): folD (Q3IF52; by sequence model)
- Pseudomonas aeruginosa (strain LESB58): folD (B7VB83; by sequence model)
- Pseudomonas aeruginosa (strain UCBPP-PA14): folD (Q02KT7; by sequence model)
- Pseudomonas entomophila (strain DSM 28517 / CCUG 61470 / CECT 7985 / L48): folD (Q1ICB3; by sequence model)
- Pseudomonas fluorescens (strain ATCC BAA-477 / NRRL B-23932 / Pf-5): folD (Q4K9J4; by sequence model)
- Pseudomonas fluorescens (strain Pf0-1): folD (Q3K9W7; by sequence model)
- Pseudomonas paraeruginosa (strain DSM 24068 / PA7) (Pseudomonas aeruginosa (strain PA7)): folD (A6V726; by sequence model)
- Pseudomonas putida (strain ATCC 47054 / DSM 6125 / CFBP 8728 / NCIMB 11950 / KT2440): folD2 (Q88KM5; by sequence model); folD1 (Q88LI7; by sequence model)
- Pseudomonas putida (strain ATCC 700007 / DSM 6899 / JCM 31910 / BCRC 17059 / LMG 24140 / F1): folD (A5W638; by sequence model)
- Pseudomonas putida (strain GB-1): folD1 (B0KJG3; by sequence model); folD2 (B0KLM9; by sequence model)
- Pseudomonas putida (strain W619): folD (B1J675; by sequence model)
- Pseudomonas savastanoi pv. phaseolicola (strain 1448A / Race 6) (Pseudomonas syringae pv. phaseolicola (strain 1448A / Race 6)): folD2 (Q48HJ1; by sequence model); folD1 (Q48KZ8; by sequence model)
- Pseudomonas syringae pv. syringae (strain B728a): folD2 (Q4ZUA4; by sequence model); folD1 (Q4ZVN1; by sequence model)
- Pseudomonas syringae pv. tomato (strain ATCC BAA-871 / DC3000): folD1 (Q87YR0; by sequence model); folD2 (Q883B5; by sequence model)
- Pseudothermotoga lettingae (strain ATCC BAA-301 / DSM 14385 / NBRC 107922 / TMO) (Thermotoga lettingae): folD (A8F7D6; by sequence model)
- Psychrobacter arcticus (strain DSM 17307 / VKM B-2377 / 273-4): folD (Q4FTX6; by sequence model)
- Psychrobacter cryohalolentis (strain ATCC BAA-1226 / DSM 17306 / VKM B-2378 / K5): folD (Q1QD30; by sequence model)
- Psychrobacter sp. (strain PRwf-1): folD (A5WGG4; by sequence model)
- Psychromonas ingrahamii (strain DSM 17664 / CCUG 51855 / 37): folD (A1SUX5; by sequence model)
- Pyrobaculum aerophilum (strain ATCC 51768 / DSM 7523 / JCM 9630 / CIP 104966 / NBRC 100827 / IM2): folD (Q8ZZK1; by sequence model)
- Pyrobaculum arsenaticum (strain DSM 13514 / JCM 11321 / PZ6): folD (A4WMX1; by sequence model)
- Pyrobaculum calidifontis (strain DSM 21063 / JCM 11548 / VA1): folD (A3MXE6; by sequence model)
- Pyrobaculum islandicum (strain DSM 4184 / JCM 9189 / GEO3): folD (A1RQQ5; by sequence model)
- Pyrobaculum neutrophilum (strain DSM 2338 / JCM 9278 / NBRC 100436 / V24Sta) (Thermoproteus neutrophilus): folD (B1YBM2; by sequence model)
- Ralstonia nicotianae (strain ATCC BAA-1114 / GMI1000) (Ralstonia solanacearum): folD (Q8XZ10; by sequence model)
- Ralstonia pickettii (strain 12J): folD (B2UFY4; by sequence model)
- Renibacterium salmoninarum (strain ATCC 33209 / DSM 20767 / JCM 11484 / NBRC 15589 / NCIMB 2235): folD (A9WM40; by sequence model)
- Rhizobium etli (strain ATCC 51251 / DSM 11541 / JCM 21823 / NBRC 15573 / CFN 42): folD2 (Q2JZV0; by sequence model); folD1 (Q2KCC6; by sequence model)
- Rhizobium johnstonii (strain DSM 114642 / LMG 32736 / 3841) (Rhizobium leguminosarum bv. viciae): folD (Q1MLB6; by sequence model)
- Rhizobium leguminosarum bv. trifolii: folD (Q93E15; by sequence model)
- Rhizobium meliloti (strain 1021) (Ensifer meliloti) (Sinorhizobium meliloti): folD2 (Q92RY3; by sequence model); folD1 (Q92T88; by sequence model)
- Rhizorhabdus wittichii (strain DSM 6014 / CCUG 31198 / JCM 15750 / NBRC 105917 / EY 4224 / RW1) (Sphingomonas wittichii): folD1 (A5V4U1; by sequence model); folD2 (A5V807; by sequence model); folD3 (A5VAA8; by sequence model)
- Rhodobacter capsulatus (strain ATCC BAA-309 / NBRC 16581 / SB1003): folD (O68031; by sequence model)
- Rhodococcus jostii (strain RHA1): folD2 (Q0S375; by sequence model); folD1 (Q0SFQ8; by sequence model)
- Rhodopirellula baltica (strain DSM 10527 / NCIMB 13988 / SH1): folD (Q7UNN9; by sequence model)
- Rhodopseudomonas palustris (strain ATCC BAA-98 / CGA009): folD (Q6NCQ6; by sequence model)
- Rhodopseudomonas palustris (strain BisA53): folD (Q07VM6; by sequence model)
- Rhodopseudomonas palustris (strain BisB18): folD (Q21D98; by sequence model)
- Rhodopseudomonas palustris (strain BisB5): folD (Q13DA7; by sequence model)
- Rhodopseudomonas palustris (strain HaA2): folD (Q2J3Z0; by sequence model)
- Rhodopseudomonas palustris (strain TIE-1): folD (B3QA91; by sequence model)
- Rhodospirillum centenum (strain ATCC 51521 / SW): folD (B6IVC0; by sequence model)
- Rhodospirillum rubrum (strain ATCC 11170 / ATH 1.1.1 / DSM 467 / LMG 4362 / NCIMB 8255 / S1): folD (Q2RWY4; by sequence model)
- Rickettsia africae (strain ESF-5): folD (C3PNI9; by sequence model)
- Rickettsia akari (strain Hartford): folD (A8GNK0; by sequence model)
- Rickettsia bellii (strain OSU 85-389): folD (A8GW74; by sequence model)
- Rickettsia bellii (strain RML369-C): folD (Q1RHV0; by sequence model)
- Rickettsia canadensis (strain McKiel): folD (A8EYV5; by sequence model)
- Rickettsia conorii (strain ATCC VR-613 / Malish 7): folD (Q92HY4; by sequence model)
- Rickettsia felis (strain ATCC VR-1525 / URRWXCal2) (Rickettsia azadi): folD (Q4ULM3; by sequence model)
- Rickettsia massiliae (strain Mtu5): folD (A8F1N1; by sequence model)
- Rickettsia peacockii (strain Rustic): folD (C4K0H2; by sequence model)
- Rickettsia prowazekii (strain Madrid E): folD (Q9ZD32; by sequence model)
- Rickettsia rickettsii (strain Iowa): folD (B0BXN7; by sequence model)
- Rickettsia rickettsii (strain Sheila Smith): folD (A8GS71; by sequence model)
- Rickettsia typhi (strain ATCC VR-144 / Wilmington): folD (Q68WL9; by sequence model)
- Rippkaea orientalis (strain PCC 8801 / RF-1) (Cyanothece sp. (strain PCC 8801)): folD (B7JVV5; by sequence model)
- Roseiflexus castenholzii (strain DSM 13941 / HLO8): folD (A7NHA9; by sequence model)
- Roseiflexus sp. (strain RS-1): folD (A5V1H2; by sequence model)
- Roseobacter denitrificans (strain ATCC 33942 / OCh 114) (Erythrobacter sp. (strain OCh 114)) (Roseobacter denitrificans): folD3 (Q160C0; by sequence model); folD2 (Q160C1; by sequence model); folD1 (Q167Y9; by sequence model)
- Rubrobacter xylanophilus (strain DSM 9941 / JCM 11954 / NBRC 16129 / PRD-1): folD3 (Q1AT41; by sequence model); folD2 (Q1AVQ0; by sequence model); folD1 (Q1AXT3; by sequence model)
- Ruegeria pomeroyi (strain ATCC 700808 / DSM 15171 / DSS-3) (Silicibacter pomeroyi): folD1 (Q5LNV2; by sequence model); folD2 (Q5LT54; by sequence model)
- Ruegeria sp. (strain TM1040) (Silicibacter sp.): folD (Q1GE28; by sequence model)
- Ruminiclostridium cellulolyticum (strain ATCC 35319 / DSM 5812 / JCM 6584 / H10) (Clostridium cellulolyticum): folD (B8I761; by sequence model)
- Ruthia magnifica subsp. Calyptogena magnifica: folD (A1AXA0; by sequence model)
- Saccharophagus degradans (strain 2-40 / ATCC 43961 / DSM 17024): folD (Q21JE9; by sequence model)
- Saccharopolyspora erythraea (strain ATCC 11635 / DSM 40517 / JCM 4748 / NBRC 13426 / NCIMB 8594 / NRRL 2338): folD1 (A4FI92; by sequence model); folD2 (A4FP42; by sequence model)
- Salinibacter ruber (strain DSM 13855 / M31): folD (Q2S1I0; by sequence model)
- Salinispora arenicola (strain CNS-205): folD1 (A8LWI0; by sequence model); folD2 (A8M449; by sequence model)
- Salinispora tropica (strain ATCC BAA-916 / DSM 44818 / JCM 13857 / NBRC 105044 / CNB-440): folD1 (A4X776; by sequence model); folD2 (A4XBC7; by sequence model)
- Salmonella agona (strain SL483): folD (B5EYE2; by sequence model)
- Salmonella arizonae (strain ATCC BAA-731 / CDC346-86 / RSK2980): folD (A9MLA4; by sequence model)
- Salmonella choleraesuis (strain SC-B67): folD (Q57S24; by sequence model)
- Salmonella dublin (strain CT_02021853): folD (B5FLQ2; by sequence model)
- Salmonella enteritidis PT4 (strain P125109): folD (B5QUV5; by sequence model)
- Salmonella gallinarum (strain 287/91 / NCTC 13346): folD (B5R6X5; by sequence model)
- Salmonella heidelberg (strain SL476): folD (B4TA94; by sequence model)
- Salmonella newport (strain SL254): folD (B4SXP7; by sequence model)
- Salmonella paratyphi A (strain AKU_12601): folD (B5BCZ5; by sequence model)
- Salmonella paratyphi A (strain ATCC 9150 / SARB42): folD (Q5PCE5; by sequence model)
- Salmonella paratyphi B (strain ATCC BAA-1250 / SPB7): folD (A9MW26; by sequence model)
- Salmonella paratyphi C (strain RKS4594): folD (C0PVJ3; by sequence model)
- Salmonella schwarzengrund (strain CVM19633): folD (B4TN64; by sequence model)
- Salmonella typhi: folD (Q60006; by sequence model)
- Salmonella typhimurium (strain LT2 / SGSC1412 / ATCC 700720): folD (P58688; by sequence model)
- Schizosaccharomyces pombe (strain 972 / ATCC 24843) (Fission yeast): ade9 (O43007; by similarity); SPBC839.16 (Q8WZJ7)
- Serratia proteamaculans (strain 568): folD (A8GAY2; by sequence model)
- Shewanella amazonensis (strain ATCC BAA-1098 / SB2B): folD (A1S4X3; by sequence model)
- Shewanella baltica (strain OS155 / ATCC BAA-1091): folD (A3D303; by sequence model)
- Shewanella baltica (strain OS185): folD (A6WLP9; by sequence model)
- Shewanella baltica (strain OS195): folD (A9KWH5; by sequence model)
- Shewanella baltica (strain OS223): folD (B8E5F1; by sequence model)
- Shewanella denitrificans (strain OS217 / ATCC BAA-1090 / DSM 15013): folD (Q12L99; by sequence model)
- Shewanella frigidimarina (strain NCIMB 400): folD (Q07ZX6; by sequence model)
- Shewanella halifaxensis (strain HAW-EB4): folD (B0TLV1; by sequence model)
- Shewanella loihica (strain ATCC BAA-1088 / PV-4): folD (A3QFX8; by sequence model)
- Shewanella oneidensis (strain ATCC 700550 / JCM 31522 / CIP 106686 / LMG 19005 / NCIMB 14063 / MR-1): folD (Q8EG21; by sequence model)
- Shewanella pealeana (strain ATCC 700345 / ANG-SQ1): folD (A8H616; by sequence model)
- Shewanella piezotolerans (strain WP3 / JCM 13877): folD (B8CRF9; by sequence model)
- Shewanella putrefaciens (strain CN-32 / ATCC BAA-453): folD (A4Y5I0; by sequence model)
- Shewanella sediminis (strain HAW-EB3): folD (A8FTH7; by sequence model)
- Shewanella sp. (strain ANA-3): folD (A0KYM1; by sequence model)
- Shewanella sp. (strain MR-4): folD (Q0HH99; by sequence model)
- Shewanella sp. (strain MR-7): folD (Q0HTK5; by sequence model)
- Shewanella sp. (strain W3-18-1): folD (A1RL91; by sequence model)
- Shewanella woodyi (strain ATCC 51908 / MS32): folD (B1KLT9; by sequence model)
- Shigella boydii serotype 18 (strain CDC 3083-94 / BS512): folD (B2TTB0; by sequence model)
- Shigella boydii serotype 4 (strain Sb227): folD (Q324Y6; by sequence model)
- Shigella dysenteriae serotype 1 (strain Sd197): folD (Q32JK7; by sequence model)
- Shigella flexneri: folD (Q83SC8; by sequence model)
- Shigella flexneri serotype 5b (strain 8401): folD (Q0T773; by sequence model)
- Shigella sonnei (strain Ss046): folD (Q3Z4P8; by sequence model)
- Shouchella clausii (strain KSM-K16) (Alkalihalobacillus clausii): folD (Q5WCI9; by sequence model)
- Sinorhizobium fredii (strain NBRC 101917 / NGR234): folD (Q6W210; by sequence model)
- Sinorhizobium medicae (strain WSM419) (Ensifer medicae): folD1 (A6U669; by sequence model); folD2 (A6UB98; by sequence model)
- Sodalis glossinidius (strain morsitans): folD (Q2NV44; by sequence model)
- Solibacter usitatus (strain Ellin6076): folD (Q01X76; by sequence model)
- Solidesulfovibrio magneticus (strain ATCC 700980 / DSM 13731 / RS-1) (Desulfovibrio magneticus): folD (C4XLR8; by sequence model)
- Sorangium cellulosum (strain So ce56) (Polyangium cellulosum (strain So ce56)): folD (A9GW22; by sequence model)
- Sphingobium chlorophenolicum: folD (Q8KN38; by sequence model)
- Sphingopyxis alaskensis (strain DSM 13593 / LMG 18877 / RB2256) (Sphingomonas alaskensis): folD (Q1GNH1; by sequence model)
- Spiroplasma citri: folD (Q14NV1; by sequence model)
- Spodoptera frugiperda (Fall armyworm): (Q27772)
- Staphylococcus aureus (strain COL): folD (Q5HH21; by sequence model)
- Staphylococcus aureus (strain JH1): folD (A6U0N1; by sequence model)
- Staphylococcus aureus (strain JH9): folD (A5IRV0; by sequence model)
- Staphylococcus aureus (strain MRSA252): folD (Q6GI21; by sequence model)
- Staphylococcus aureus (strain MSSA476): folD (Q6GAF0; by sequence model)
- Staphylococcus aureus (strain MW2): folD (Q8NX95; by sequence model)
- Staphylococcus aureus (strain Mu3 / ATCC 700698): folD (A7X0V3; by sequence model)
- Staphylococcus aureus (strain Mu50 / ATCC 700699): folD (Q99V34; by sequence model)
- Staphylococcus aureus (strain N315): folD (Q7A697; by sequence model)
- Staphylococcus aureus (strain NCTC 8325 / PS 47): folD (Q2FZJ6; by sequence model)
- Staphylococcus aureus (strain Newman): folD (A6QFS2; by sequence model)
- Staphylococcus aureus (strain USA300 / TCH1516): folD (A8Z1K5; by sequence model)
- Staphylococcus aureus (strain USA300): folD (Q2FI15; by sequence model)
- Staphylococcus aureus (strain bovine RF122 / ET3-1): folD (Q2YX11; by sequence model)
- Staphylococcus carnosus (strain TM300): folD (B9DQ45; by sequence model)
- Staphylococcus epidermidis (strain ATCC 12228 / FDA PCI 1200): folD (Q8CPP4; by sequence model)
- Staphylococcus epidermidis (strain ATCC 35984 / DSM 28319 / BCRC 17069 / CCUG 31568 / BM 3577 / RP62A): folD (Q5HQA7; by sequence model)
- Staphylococcus haemolyticus (strain JCSC1435): folD (Q4L572; by sequence model)
- Staphylococcus saprophyticus subsp. saprophyticus (strain ATCC 15305 / DSM 20229 / NCIMB 8711 / NCTC 7292 / S-41): folD (Q49WI7; by sequence model)
- Streptococcus agalactiae serotype III (strain NEM316): folD (Q8E6M3; by sequence model)
- Streptococcus agalactiae serotype Ia (strain ATCC 27591 / A909 / CDC SS700): folD (Q3K2M6; by sequence model)
- Streptococcus agalactiae serotype V (strain ATCC BAA-611 / 2603 V/R): folD (Q8E168; by sequence model)
- Streptococcus equi subsp. equi (strain 4047): folD (C0M7V0; by sequence model)
- Streptococcus equi subsp. zooepidemicus (strain H70): folD (C0MD36; by sequence model)
- Streptococcus equi subsp. zooepidemicus (strain MGCS10565): folD (B4U1W4; by sequence model)
- Streptococcus gordonii (strain Challis / ATCC 35105 / BCRC 15272 / CH1 / DL1 / V288): folD (A8AW32; by sequence model)
- Streptococcus mutans serotype c (strain ATCC 700610 / UA159): folD (Q8DVC1; by sequence model)
- Streptococcus pneumoniae (strain ATCC BAA-255 / R6): folD (Q8DQD3; by sequence model)
- Streptococcus pneumoniae serotype 2 (strain D39 / NCTC 7466): folD (Q04L84; by sequence model)
- Streptococcus pneumoniae serotype 4 (strain ATCC BAA-334 / TIGR4): folD (Q97RI9; by sequence model)
- Streptococcus pyogenes serotype M1: folD (Q99YX2; by sequence model)
- Streptococcus pyogenes serotype M12 (strain MGAS2096): folD (Q1JAV4; by sequence model)
- Streptococcus pyogenes serotype M12 (strain MGAS9429): folD (Q1JL04; by sequence model)
- Streptococcus pyogenes serotype M18 (strain MGAS8232): folD (Q7CN13; by sequence model)
- Streptococcus pyogenes serotype M2 (strain MGAS10270): folD (Q1JG29; by sequence model)
- Streptococcus pyogenes serotype M28 (strain MGAS6180): folD (Q48SM7; by sequence model)
- Streptococcus pyogenes serotype M3 (strain ATCC BAA-595 / MGAS315): folD (P0DF88; by sequence model)
- Streptococcus pyogenes serotype M3 (strain SSI-1): folD (P0DF89; by sequence model)
- Streptococcus pyogenes serotype M4 (strain MGAS10750): folD (Q1J5U5; by sequence model)
- Streptococcus pyogenes serotype M49 (strain NZ131): folD (B5XM84; by sequence model)
- Streptococcus pyogenes serotype M5 (strain Manfredo): folD (A2RDM9; by sequence model)
- Streptococcus pyogenes serotype M6 (strain ATCC BAA-946 / MGAS10394): folD (Q5XB24; by sequence model)
- Streptococcus sanguinis (strain SK36): folD (A3CLQ4; by sequence model)
- Streptococcus suis (strain 05ZYH33): folD (A4VTM4; by sequence model)
- Streptococcus suis (strain 98HAH33): folD (A4VZV9; by sequence model)
- Streptococcus thermophilus: folD (P96050; by sequence model)
- Streptococcus thermophilus (strain ATCC BAA-250 / LMG 18311): folD (Q5M583; by sequence model)
- Streptococcus thermophilus (strain ATCC BAA-491 / LMD-9): folD (Q03LK0; by sequence model)
- Streptococcus thermophilus (strain CNRZ 1066): folD (Q5M0P7; by sequence model)
- Streptococcus uberis (strain ATCC BAA-854 / 0140J): folD (B9DUU0; by sequence model)
- Streptomyces avermitilis (strain ATCC 31267 / DSM 46492 / JCM 5070 / NBRC 14893 / NCIMB 12804 / NRRL 8165 / MA-4680): folD2 (Q82HR6; by sequence model); folD1 (Q82QG3; by sequence model)
- Streptomyces coelicolor (strain ATCC BAA-471 / A3(2) / M145): folD (Q9K3J6; by sequence model)
- Streptomyces griseus subsp. griseus (strain JCM 4626 / CBS 651.72 / NBRC 13350 / KCC S-0626 / ISP 5235): folD (B1W3N7; by sequence model)
- Stutzerimonas stutzeri (strain A1501) (Pseudomonas stutzeri): folD (A4VL74; by sequence model)
- Sulfurihydrogenibium sp. (strain YO3AOP1): folD (B2V9R3; by sequence model)
- Sulfurimonas denitrificans (strain ATCC 33889 / DSM 1251) (Thiomicrospira denitrificans (strain ATCC 33889 / DSM 1251)): folD (Q30RJ0; by sequence model)
- Sulfurovum sp. (strain NBC37-1): folD (A6Q815; by sequence model)
- Symbiobacterium thermophilum (strain DSM 24528 / JCM 14929 / IAM 14863 / T): folD (Q67NB1; by sequence model)
- Synechococcus elongatus (strain ATCC 33912 / PCC 7942 / FACHB-805) (Anacystis nidulans R2): folD (Q31Q60; by sequence model)
- Synechococcus sp. (strain ATCC 27144 / PCC 6301 / SAUG 1402/1) (Anacystis nidulans): folD (Q5N421; by sequence model)
- Synechococcus sp. (strain CC9311): folD (Q0IBG9; by sequence model)
- Synechococcus sp. (strain CC9605): folD (Q3AIB3; by sequence model)
- Synechococcus sp. (strain CC9902): folD (Q3AYX2; by sequence model)
- Synechococcus sp. (strain JA-2-3B'a(2-13)) (Cyanobacteria bacterium Yellowstone B-Prime): folD (Q2JQ25; by sequence model)
- Synechococcus sp. (strain JA-3-3Ab) (Cyanobacteria bacterium Yellowstone A-Prime): folD (Q2JT84; by sequence model)
- Synechococcus sp. (strain RCC307): folD (A5GRZ3; by sequence model)
- Synechococcus sp. (strain WH7803): folD (A5GM31; by sequence model)
- Synechocystis sp. (strain ATCC 27184 / PCC 6803 / Kazusa): folD (Q55626; by sequence model)
- Syntrophobacter fumaroxidans (strain DSM 10017 / MPOB): folD (A0LLR2; by sequence model)
- Syntrophomonas wolfei subsp. wolfei (strain DSM 2245B / Goettingen): folD2 (Q0AWX5; by sequence model); folD1 (Q0AZF5; by sequence model)
- Syntrophotalea carbinolica (strain DSM 2380 / NBRC 103641 / GraBd1) (Pelobacter carbinolicus): folD (Q3A1Q7; by sequence model)
- Syntrophus aciditrophicus (strain SB): folD (Q2LUP9; by sequence model)
- Teredinibacter turnerae (strain ATCC 39867 / T7901): folD (C5BI30; by sequence model)
- Thermobifida fusca (strain YX): folD (Q47LR8; by sequence model)
- Thermodesulfovibrio yellowstonii (strain ATCC 51303 / DSM 11347 / YP87): folD (B5YJV1; by sequence model)
- Thermomicrobium roseum (strain ATCC 27502 / DSM 5159 / P-2): folD (B9KZ23; by sequence model)
- Thermoplasma acidophilum (strain ATCC 25905 / DSM 1728 / JCM 9062 / NBRC 15155 / AMRC-C165): folD (Q05213; by sequence model)
- Thermoplasma volcanium (strain ATCC 51530 / DSM 4299 / JCM 9571 / NBRC 15438 / GSS1): folD (Q979W3; by sequence model)
- Thermosipho africanus (strain TCF52B): folD (B7IF42; by sequence model)
- Thermosipho melanesiensis (strain DSM 12029 / CIP 104789 / BI429): folD (A6LP88; by sequence model)
- Thermosynechococcus vestitus (strain NIES-2133 / IAM M-273 / BP-1): folD (Q8DMU0; by sequence model)
- Thermotoga maritima (strain ATCC 43589 / DSM 3109 / JCM 10099 / NBRC 100826 / MSB8): folD (Q9X288; by sequence model)
- Thermotoga petrophila (strain ATCC BAA-488 / DSM 13995 / JCM 10881 / RKU-1): folD (A5ILJ9; by sequence model)
- Thermotoga sp. (strain RQ2): folD (B1LAQ6; by sequence model)
- Thermus thermophilus (strain ATCC 27634 / DSM 579 / HB8): folD (Q5SJ94; by sequence model)
- Thermus thermophilus (strain ATCC BAA-163 / DSM 7039 / HB27): folD (Q72JL7; by sequence model)
- Thioalkalivibrio sulfidiphilus (strain HL-EbGR7): folD (B8GNT6; by sequence model)
- Thiobacillus denitrificans (strain ATCC 25259 / T1): folD (Q3SKX9; by sequence model)
- Tolumonas auensis (strain DSM 9187 / NBRC 110442 / TA 4): folD (C4LG01; by sequence model)
- Treponema denticola (strain ATCC 35405 / DSM 14222 / CIP 103919 / JCM 8153 / KCTC 15104): folD (Q73RS2; by sequence model)
- Treponema pallidum (strain DSM 117211 / Nichols): folD (O83714; by sequence model)
- Treponema pallidum subsp. pallidum (strain SS14): folD (B2S3X1; by sequence model)
- Trichodesmium erythraeum (strain IMS101): folD (Q10X46; by sequence model)
- Trichormus variabilis (strain ATCC 29413 / PCC 7937) (Anabaena variabilis): folD (Q3M9M0; by sequence model)
- Tropheryma whipplei (strain TW08/27) (Whipple's bacillus): folD (Q83HF0; by sequence model)
- Tropheryma whipplei (strain Twist) (Whipple's bacillus): folD (Q83FS2; by sequence model)
- Variovorax paradoxus (strain S110): folD (C5CXD8; by sequence model)
- Verminephrobacter eiseniae (strain EF01-2): folD (A1WJ68; by sequence model)
- Vesicomyosocius okutanii subsp. Calyptogena okutanii (strain HA): folD (A5CVZ6; by sequence model)
- Vibrio atlanticus (strain LGP32) (Vibrio splendidus (strain Mel32)): folD (B7VL71; by sequence model)
- Vibrio campbellii (strain ATCC BAA-1116): folD (A7MT09; by sequence model)
- Vibrio cholerae serotype O1 (strain ATCC 39315 / El Tor Inaba N16961): folD (Q9KQQ6; by sequence model)
- Vibrio cholerae serotype O1 (strain ATCC 39541 / Classical Ogawa 395 / O395): folD (A5F6V4; by sequence model)
- Vibrio parahaemolyticus serotype O3:K6 (strain RIMD 2210633): folD (Q87RB8; by sequence model)
- Vibrio vulnificus (strain CMCP6): folD (Q8DB06; by sequence model)
- Vibrio vulnificus (strain YJ016): folD (Q7MIX2; by sequence model)
- Wigglesworthia glossinidia brevipalpis: folD (Q8D2W0; by sequence model)
- Wolbachia pipientis subsp. Culex pipiens (strain wPip): folD (B3CLT4; by sequence model)
- Wolbachia pipientis wMel: folD (Q73HK3; by sequence model)
- Wolbachia sp. subsp. Brugia malayi (strain TRS): folD (Q5GTK9; by sequence model)
- Wolbachia sp. subsp. Drosophila simulans (strain wRi): folD (C0R2N7; by sequence model)
- Wolinella succinogenes (strain ATCC 29543 / DSM 1740 / CCUG 13145 / JCM 31913 / LMG 7466 / NCTC 11488 / FDC 602W) (Vibrio succinogenes): folD (Q7M8X1; by sequence model)
- Xanthomonas campestris pv. campestris (strain 8004): folD (Q4UVC7; by sequence model)
- Xanthomonas campestris pv. campestris (strain ATCC 33913 / DSM 3586 / NCPPB 528 / LMG 568 / P 25): folD (Q8P8Q4; by sequence model)
- Xanthomonas campestris pv. campestris (strain B100): folD (B0RSB3; by sequence model)
- Xanthomonas citri pv. citri (strain 306): folD (Q8PK86; by sequence model)
- Xanthomonas euvesicatoria pv. vesicatoria (strain 85-10) (Xanthomonas campestris pv. vesicatoria): folD (Q3BSP5; by sequence model)
- Xanthomonas oryzae pv. oryzae (strain KACC10331 / KXO85): folD (Q5H0S4; by sequence model)
- Xanthomonas oryzae pv. oryzae (strain MAFF 311018): folD (Q2P3R1; by sequence model)
- Xanthomonas oryzae pv. oryzae (strain PXO99A): folD (B2SLG3; by sequence model)
- Xylella fastidiosa (strain 9a5c): folD (Q9PAR4; by sequence model)
- Xylella fastidiosa (strain Temecula1 / ATCC 700964): folD (Q87BK4; by sequence model)
- Yersinia enterocolitica serotype O:8 / biotype 1B (strain NCTC 13174 / 8081): folD (A1JNX2; by sequence model)
- Yersinia pestis: folD (Q7CJY7; by sequence model)
- Yersinia pestis (strain Pestoides F): folD (A4TP60; by sequence model)
- Yersinia pestis bv. Antiqua (strain Angola): folD (A9R256; by sequence model)
- Yersinia pestis bv. Antiqua (strain Antiqua): folD (Q1C4U4; by sequence model)
- Yersinia pestis bv. Antiqua (strain Nepal516): folD (Q1CKX8; by sequence model)
- Yersinia pseudotuberculosis serotype I (strain IP32953): folD (Q66DK7; by sequence model)
- Yersinia pseudotuberculosis serotype IB (strain PB1/+): folD (B2K7N4; by sequence model)
- Yersinia pseudotuberculosis serotype O:1b (strain IP 31758): folD (A7FL44; by sequence model)
- Yersinia pseudotuberculosis serotype O:3 (strain YPIII): folD (B1JHI9; by sequence model)
- Zymomonas mobilis subsp. mobilis (strain ATCC 31821 / ZM4 / CP4): folD (Q5NP22; by sequence model)

Literature: PMID:13672973

Enzyme classification: EC 3.5.4.9, methenyltetrahydrofolate cyclohydrolase
Gene Ontology function: GO:0004477 methenyltetrahydrofolate cyclohydrolase activity
Cross-references: Reactome R-HSA-6801462.2; EcoCyc METHENYLTHFCYCLOHYDRO-RXN; MetaCyc METHENYLTHFCYCLOHYDRO-RXN; KEGG R01655
Rhea entry RHEA:23700. (part 3 of 3)
